Trehalose-6-phosphate synthase/phosphatase complex, tsl1 variant
Organism: Saccharomyces cerevisiae S288C
Complex Portal accession: CPX-583
Also called: Trehalose synthase complex; Trehalose-6-phosphate synthase/phosphatase complex; TSP/TPP; alpha,alpha-trehalose-phosphate synthase [UDP-forming]/trehalose-6-phosphate synthase; UDPG-dependent trehalose synthase-phosphatase complex.

Catalyzes the production of trehalose from glucose-6-phosphate and UDP-glucose in a two step process. The Tps1 subunit is a trehalose-6-phosphate synthase (TPS) and catalyses the production of alpha,alpha-trehalose 6-phosphate from UDP-glucose and D-glucose 6-phosphate. Tps2 acts as a trehalose-6-phosphate phosphatase (TPP) to release trehalose as a final product. Tsl1 is a regulatory subunit and may act to stabilize the complex.

Properties: MW = 600-800 kDa. This suggests at least one of the subunits may be present in multiple copies.

Gene Ontology: alpha,alpha-trehalose-phosphate synthase (UDP-forming) activity (GO:0003825); trehalose-phosphatase activity (GO:0004805); alpha,alpha-trehalose-phosphate synthase complex (UDP-forming) (GO:0005946); trehalose biosynthetic process (GO:0005992)

Components:
- TPS2 (Trehalose-phosphatase, UniProt P31688)
- TSL1 (Trehalose synthase complex regulatory subunit TSL1, UniProt P38427)
- TPS1 (Alpha,alpha-trehalose-phosphate synthase [UDP-forming] 56 kDa subunit, UniProt Q00764)

EC: 3.1.3.12, 2.4.1.15
Rhea reactions: RHEA:18889, RHEA:23420
Evidence: physical interaction evidence used in manual assertion (ECO:0000353); intact:EBI-1248830